Automatic matches of the figure's words to Homo sapiens gene names (unchecked): LPL, ANGPTL3, ANGPTL4, LDLR, LRP1

Caption: Triglyceride-rich lipoprotein metabolism and mechanism of atherosclerosis. TGRLs are derived from an endogenous pathway through the liver and an exogenous pathway through the small intestine. In the endogenous pathway, VLDL is produced in the hepatocytes from FFAs derived from the circulation or newly synthesized in the liver. A variety of apolipoproteins are added to the surface of the nascent VLDL particle during secretion, including apoB100, apoCII, apoCIII, and apoE. Once VLDL is secreted into the plasma, LPL along the luminal surface of capillaries hydrolyzes the TGs within the core of VLDL into FFAs generating VLDL remnant/IDL particles and lipolytic products. The FFAs are taken up by muscle and adipose tissue. The IDL particles are further catabolized into LDL and lipolytic products by HL. In the exogenous pathway, dietary fats are absorbed by enterocytes and incorporated into apoB48 containing chylomicrons, which are then secreted into the lymphatic system and enter the circulation, where they acquire apoCII, apoCIII, and apoE. In the circulation, LPL along the luminal surface of capillaries hydrolyzes the TGs within the core of chylomicrons into FFAs generating chylomicron remnant particles. The FFAs can be taken up muscle and adipose tissue. Endogenous and exogenous remnants are cleared from the circulation by hepatic uptake via the LDL receptor, LRP1, and HSPG receptor. LPL plays a key role in TGRL metabolism and is highly regulated by various proteins. ANGPTL 3, ANGPTL 4, and apoCIII inhibit LPL activity, whereas apoCII is an important activator of LPL activity. TGRL and their remnants readily penetrate the arterial wall and can be taken up by scavenger receptors on macrophages directly without oxidative modification, leading to formation of foam cells and atherosclerotic plaque development. ANGPTL, angiopoietin-like protein; HL, hepatic lipase; LRP1, LDL receptor related protein-1; HSPG, heparan sulfate proteoglycan.
Paper: The Forgotten Lipids: Triglycerides, Remnant Cholesterol, and Atherosclerotic Cardiovascular Disease Risk. Pratik B Sandesara, et al. Endocr Rev. 2019 Apr;40(2):537-557. PMC6416708, F1
Pathway figure: Triglyceride-rich lipoprotein metabolism and mechanism of atherosclerosis
